Pathway figure: Insulin activates STAT3 via the JAK/STAT signaling pathway
Paper: Iron, the Essential Micronutrient: A Comprehensive Review of Regulatory Pathways of Iron Metabolism. Adrienn Horváth, et al. Nutrients. 2026 Jan;18(1). PMC12787992, F6
Possible Homo sapiens genes, matched automatically to the figure's text: JAK2, STAT3, HAMP

Caption: Insulin activates STAT3 via the JAK/STAT signaling pathway. The insulin receptor is a heterotetrameric membrane glycoprotein consisting of two α- and two β-subunits. ATP binding induces receptor autophosphorylation, which subsequently facilitates the receptor’s kinase activity towards intracellular protein substrates. Thus, the JAK/STAT signaling pathway is activated, which regulates HAMP transcription in the nucleus
